# T13
Type: synthetic organic

Targets:
1. LPA1 receptor [Lpar1] (agonist, partial agonist; pEC50 6.3; mouse; PMID 18781939, 20729877)
2. LPA3 receptor [Lpar3] (agonist; pEC50 9.3; mouse; PMID 18781939)